Organism: Petromyzon marinus (Sea lamprey)

Member: Cytochrome c oxidase subunit 1, gene MT-CO1, UniProt Q35536, EC 7.1.1.9
  4 Fe(II)-[cytochrome c] + O2 + 8 H(+)(in) => 4 Fe(III)-[cytochrome c] + 2 H2O + 4 H(+)(out) [RHEA:11436]
  Cofactors: heme, Cu cation
  Location: Mitochondrion inner membrane; Multi-pass membrane protein
  Evidence for the pathway: by similarity

Pathway: oxidative phosphorylation (energy metabolism) in Petromyzon marinus (Sea lamprey).
